Krtap21-1 (MGI:MGI:2157767)
Organism: Mus musculus
Type: Gene Ontology causal activity model

Annotated activities:
- Krtap21-1 acts causally upstream of or within post-embryonic camera-type eye development [mutant phenotype: PMID 17151017]
- Krtap21-1 acts causally upstream of or within hair follicle development [mutant phenotype: PMID 17151017]
- Krtap21-1 acts causally upstream of or within skin development (results in development of hair) [mutant phenotype: PMID 17151017]
- Krtap21-1 acts causally upstream of or within regulation of cell cycle [mutant phenotype: PMID 17151017]
- Krtap21-1 acts causally upstream of or within pigment accumulation in tissues [mutant phenotype: PMID 17151017]
- Krtap21-1 acts causally upstream of or within cell population proliferation (occurs in skin) [mutant phenotype: PMID 17151017]
- Krtap21-1 acts causally upstream of or within hair cycle process [mutant phenotype: PMID 17151017]
- Krtap21-1 has no recorded molecular function [no data found: GO_REF:0000015]
- Krtap21-1 acts causally upstream of or within cell population proliferation (occurs in coat hair follicle) [mutant phenotype: PMID 17151017]
- Krtap21-1 acts causally upstream of or within anagen [mutant phenotype: PMID 17151017]
- Krtap21-1 acts causally upstream of or within developmental growth [mutant phenotype: PMID 17151017]
- Krtap21-1 acts causally upstream of or within signal transduction [mutant phenotype: PMID 17151017]
Other statements:
- Krtap21-1 has no recorded location [no data found: GO_REF:0000015]